MNXR157551: GDP-mannose-3-sulftransferase

Reaction: GDP-mannose-2-sulfate + adenosine 3',5'-bisphosphate = GDP-alpha-D-mannose + 3'-phosphoadenylyl sulfate
Not balanced or not checked.
Compounds:
- GDP-mannose-2-sulfate (MNXM1093019; biggM:gdpman2s)
- adenosine 3',5'-bisphosphate (MNXM1103458; chebi:58343), C10H11N5O10P2, charge -4, SMILES NC1=NC=NC2=C1N=CN2[C@@H]1O[C@H](COP(=O)([O-])[O-])[C@@H](OP(=O)([O-])[O-])[C@H]1O
- GDP-alpha-D-mannose (MNXM1104188; chebi:57527), C16H23N5O16P2, charge -2, SMILES NC1=NC2=C(N=CN2[C@@H]2O[C@H](COP(=O)([O-])OP(=O)([O-])O[C@H]3O[C@H](CO)[C@@H](O)[C@H](O)[C@@H]3O)[C@@H](O)[C@H]2O)C(=O)N1
- 3'-phosphoadenylyl sulfate (MNXM1104555; chebi:58339), C10H11N5O13P2S, charge -4, SMILES NC1=NC=NC2=C1N=CN2[C@@H]1O[C@H](COP(=O)([O-])OS(=O)(=O)[O-])[C@@H](OP(=O)([O-])[O-])[C@H]1O

The same reaction in each source database:
- BiGG GDPMANST_c (GDP-mannose-3-sulftransferase): H+ + Adenosine 3',5'-bisphosphate + GDP-mannose-2-sulfate = GDP-D-mannose + 3'-Phosphoadenylyl sulfate
